MYO5 (SGD:S000004715)
GO-CAM causal activity model. Organism: Saccharomyces cerevisiae S288C.

Annotated activities:
- MYO5 has microfilament motor activity [PMID 16824951]
- MYO5 acts in response to osmotic stress [PMID 10652251]
- MYO5 acts in endocytosis [PMID 16824951]
- MYO5 acts in positive regulation of Arp2/3 complex-mediated actin nucleation [PMID 16824951]
- MYO5 acts in exocytosis [PMID 10652251]
- MYO5 acts in response to salt stress [PMID 12391157]
- MYO5 acts in receptor-mediated endocytosis [PMID 8614799]
- MYO5 acts in bipolar cellular bud site selection [PMID 10652251]
- MYO5 acts in fungal-type cell wall organization [PMID 10652251]
- MYO5 acts in actin cortical patch localization [PMID 18177206]
Other statements:
- MYO5 (located in actin cortical patch) [PMID 20647997]
- MYO5 (located in cell periphery) [PMID 26928762]
- MYO5 (located in cellular bud) [PMID 26928762]
- MYO5 (located in mating projection tip) [PMID 19053807]